enabled by STE7 Scer
GO-CAM causal activity model. Organism: Saccharomyces cerevisiae S288C.
Gene products: FUS3, STE7

Activities:
1. MAP kinase kinase activity, enabled by STE7 [direct assay: PMID 8384702]
   part of: pheromone response MAPK cascade (input FUS3) [PMID 8384702]